Hippo signaling pathway in OC (A) The main genes involved in Hippo signaling as regards OC and the associated miRNAs
Comprehensive Analysis of the Expression of Key Genes Related to Hippo Signaling and Their Prognosis Impact in Ovarian Cancer. Paul Kubelac, et al. Diagnostics (Basel). 2021 Feb;11(2):344. PMC7922135, F8

Schematic representation of Hippo signaling pathway in OC (A) The main genes involved in Hippo signaling as regards OC and the associated miRNAs. As shown, miR-25-3p target TP53, TEF, LATS1, LATS2, and miR-181c target TEF, LATS1, LATS2, and MST1, respectively. (B) Relative expression levels of the main genes involved in Hippo signaling pathway in OC, TT (tumor tissue) versus TN (normal tissue) (C) schematic representation of the OC tumor microenvironment.

Text mining of the figure suggests these Homo sapiens genes: LATS2, LATS1, MST1, TP53, TEF, TP73, TEAD1, BBC3
